Drug: Camicinal (USAN/INN)
KEGG drug D10330

Properties
Formula: C25H33FN4O
Exact mass: 424.2638
Mol weight: 424.55

Efficacy
Prokinetic, Motilin receptor agonist

Targets
MLNR

Pathways of the targets
Neuroactive ligand-receptor interaction (hsa04080)

Classification
Target-based classification of drugs > G Protein-coupled receptors > Rhodopsin family > Motilin > MLNR

Comment
Treatment of disorders associated with gastric emptying

Cross-references
CAS: 923565-21-3
PubChem: 172232424
ChEBI: 177624
